Riboflavin biosynthesis in Saccharolobus islandicus (strain Y.G.57.14 / Yellowstone #1) (Sulfolobus islandicus)

Class: Cofactor biosynthesis

Sub-pathway: riboflavin from 2-hydroxy-3-oxobutyl phosphate and 5-amino-6-(D-ribitylamino)uracil
Step 1 of 2: 6,7-dimethyl-8-ribityllumazine synthase, gene ribH (YG5714_1819), UniProt C3N782, EC 2.5.1.78
  (2S)-2-hydroxy-3-oxobutyl phosphate + 5-amino-6-(D-ribitylamino)uracil = 6,7-dimethyl-8-(1-D-ribityl)lumazine + phosphate + 2 H2O + H(+) [RHEA:26152]
  Function: Catalyzes the formation of 6,7-dimethyl-8-ribityllumazine by condensation of 5-amino-6-(D-ribitylamino)uracil with 3,4-dihydroxy-2-butanone 4-phosphate. This is the penultimate step in the biosynthesis of riboflavin.
  Evidence for the pathway: by sequence model
